# ITGB5+ITGAV
Organism: Homo sapiens

Ligands in cell-cell communication lists:
1. FN1 (Fibronectin): listed by CellPhoneDB v5; Adhesion by Fibronectin; adhesion-adhesion
2. SPP1 (Osteopontin): listed by ICELLNET v2; Cell adhesion; PMID 10673366